Possible Homo sapiens genes, matched automatically to the figure's text: SMAD7, SMURF2, SMAD2, SMAD3, SMAD4, HDAC4, TAB1, MKKS, DLX5, SMAD5, SMAD1
Possible Mus musculus genes, matched automatically to the figure's text: Smad7, Smurf2, Smad2, Smad3, Smad4, Hdac4, Tab1, Mkks, Dlx5, Smad5, Smad1

Caption: TGF-β and BMPs signaling pathways in osteogenesis. TGF-βs and BMPs bind to the extracellular domains of specific receptors and require Sma and Mad related (SMAD) proteins for signal transduction within the cells. TGF-βs and BMPs work through heterodimeric receptors consisting of type I and type II kinase receptors. TβRI/ALK5 is the type I receptor for TGF-βs, and BMPR1A/ALK3, BMPR1B/ALK6 and AcvR1/ALK2 are type I receptors for BMPs. TβRII/TGFBR2 and BMPR2 are the type II kinase receptor for TGF-βs and BMPs, respectively. Upon binding of the ligand to the receptor, the receptor forms homodimeric complexes, resulting in one subunit phosphorylating its partner subunit on the serine/threonine residues. This starts a cascade of events involving SMAD protein phosphorylation. The TGF-β pathway requires SMAD2 and SMAD3, whereas BMP signaling is dependent on SMAD1, 5 and 8. Phosphorylated receptor-regulated SMADs (R-SMAD) react with SMAD4 to create a heterocomplex. This complex, consisting of R-SMAD and common-mediator SMAD (Co-SMAD), enters the nucleus and controls transcription by binding to target gene promoters. Phosphorylated R-SMAD (R-SMAD-Pi) interacts with SMAD4 protein, then translocates into the cell nucleus where AMP response element binding protein (CREB)-binding protein (CBP) and P300 coactivators are recruited which regulate gene targets. SMAD2/3-Pi in the nucleus and SMAD4-unlinked recruit HDAC4 and HDAC5 by inhibiting RUNX2 and OSX expression. In the Non-Smad-dependent signaling pathway, TGF-β activates kinase 1 (TAK1) and TAK1-binding protein 1 (TAB1) to initiate the MKKs (MAPK pathway member-encoding genes kinases)-p38 MAPK or -Erk (extracellular signal regulated kinase) signaling cascades. Interaction between BMPs and their receptors result in comparable events triggered by TGF‐β. In BMP signaling, R-SMAD (SMAD1/5/8) bind SMAD4 to translocate into the nucleus, where they induce RUNX2 expression. Similarly, Non-Smad-dependent BMP-stimulated pathway induces DLX5, RUNX2, and OSX expression and leads to osteoblast and osteocyte differentiation. Latent TGF-beta binding proteins (LTBPs) bind TGF-β and prevent its interaction with TβRI and TβRII receptors; otherwise, Noggin, Chordin, Gremlin and Follistatin bind to BMP proteins and block their signaling cascades. In TGF- β signaling, SMAD7 inhibits SMAD2/3 translocation into the nucleus, and, alongside Smurf2 induces R-SMAD proteasome-mediated degradation. Similarly, in BMP signaling, SMAD6/7 inhibit SMAD1/5/8 translocation into the nucleus and, alongside Smurf1/2 induces SMAD1/5/8 and RUNX2 proteasome-mediated degradation. In turn, SMAD6 expression is regulated by RUNX2 in a negative feedback loop. ARKADIA protein positively regulates osteoblast differentiation by binding SMAD6/7 proteins.
Paper: The role of microRNAs in the osteogenic and chondrogenic differentiation of mesenchymal stem cells and bone pathologies. Maria Rosa Iaquinta, et al. Theranostics. 2021;11(13):6573-6591. PMC8120225, F3
Pathway figure: MicroRNAs in the osteogenic and chondrogenic differentiation of mesenchymal stem cells and bone pathologies
